Fluoxetine Metabolism Pathway (SMP0000646, PW000622)

Organism: Homo sapiens
Category: Drug Metabolism

Summary
Fluoxetine is a selective serotonin reuptake inhibitor that exerts antidepressive effects by selectively inhibiting serotonin reuptake in the brain. It does so by competing for the same binding site as serotonin on the the sodium-dependent serotonin transporter (SLC6A4). This increases the concentrations of serotonin in the synaptic cleft and reverses the state of low concentration seen in depression. Higher concentration of serotonin has also been shown to have long-term neuromodulatory effects. Binding of serotonin to certain serotonin receptors activate adenylate cyclase, which produces cAMP. cAMP activates protein kinase A which activates cAMP-responsive binding protein 1 (CREB-1). CREB-1 enters the nucleus and affects transcription of brain-derived neurotrophic factor (BDNF). BDNF subsequently stimulates neurogenesis, which may contribute to the long-term reversal of depression.

Proteins
Cytochrome P450 2D6 (CYP2D6, P10635); Cytochrome P450 3A4 (CYP3A4, P08684); Cytochrome P450 3A5 (CYP3A5, P20815); Cytochrome P450 2C9 (CYP2C9, P11712); Cytochrome P450 2C19 (CYP2C19, P33261); Sodium-dependent serotonin transporter (SLC6A4, P31645)

Metabolites
Fluoxetine; Fluoxetine glucuronide; Formaldehyde; NAD; NADH; Norfluoxetine; Norfluoxetine glucuronide; Oxygen; Water

Steps
1. NADH + Oxygen + Fluoxetine => Water + Formaldehyde + NAD + Norfluoxetine; enzyme: Cytochrome P450 3A4 (CYP3A4), Cytochrome P450 3A5 (CYP3A5), Cytochrome P450 2C9 (CYP2C9), Cytochrome P450 2D6 (CYP2D6), Cytochrome P450 2C19 (CYP2C19); EC 1.14.14.1; in Endoplasmic Reticulum Membrane
2. Norfluoxetine => Norfluoxetine glucuronide; in Cytoplasm
3. Fluoxetine => Fluoxetine glucuronide; in Cytoplasm

Regulation
Inhibition (-): Norfluoxetine [Cytoplasm]; Norfluoxetine inhibition of Cytochrome P450 2D6; Cytochrome P450 2D6 (CYP2D6) [Endoplasmic Reticulum Membrane]
Inhibition (-): Fluoxetine; Sodium-dependent serotonin transporter (SLC6A4) [Cell Membrane]; Fluoxetine inhibition of Sodium-dependent serotonin transporter

Linked pathways
Fluoxetine inhibition of Sodium-dependent serotonin transporter; Norfluoxetine inhibition of Cytochrome P450 2D6

References
PMID 15600376, PMID 8452685, PMID 7681602, PMID 7684072, PMID 2574001, PMID 15768052, PMID 21289075, PMID 8569713, PMID 7811260, PMID 2732228, PMID 11181494, PMID 3460094, PMID 3267210, PMID 2827463, PMID 3697070, PMID 14702039